Compound: (+)-epi-Isozizaene
KEGG compound C16269
Also called: (3S,3aR,6S)-3,7,7,8-Tetramethyl-2,3,4,5,6,7-hexahydro-1H-3a,6-methanoazulene

Properties:
Formula: C15H24
Exact mass: 204.1878
Mol weight: 204.35

Reactions:
trans,trans-Farnesyl diphosphate <=> (+)-epi-Isozizaene + Diphosphate (R07830, EC 4.2.3.37)
(+)-epi-Isozizaene + 2 Reduced [2Fe-2S] ferredoxin + 2 H+ + Oxygen <=> (5S)-Albaflavenol + 2 Oxidized [2Fe-2S] ferredoxin + H2O (R08851, EC 1.14.15.39, 1.14.13.106)
(+)-epi-Isozizaene + 2 Reduced [2Fe-2S] ferredoxin + 2 H+ + Oxygen <=> (5R)-Albaflavenol + 2 Oxidized [2Fe-2S] ferredoxin + H2O (R08853, EC 1.14.15.39, 1.14.13.106)
(+)-epi-Isozizaene + 4 Reduced [2Fe-2S] ferredoxin + 4 H+ + 2 Oxygen <=> Albaflavenone + 4 Oxidized [2Fe-2S] ferredoxin + 3 H2O (R10072, EC 1.14.15.39, 1.14.13.106)

Pathways:
Sesquiterpenoid and triterpenoid biosynthesis (map00909)
Biosynthesis of secondary metabolites (map01110)

Classification:
Lipids > PR  Prenol lipids > PR01 Isoprenoids > PR0103 C15 isoprenoids (sesquiterpenes) > PR010370 Zizaane and prezizaane sesquiterpenoids
Phytochemical compounds > Terpenoids > Sesquiterpenoids (C15) > Bisabolanes

Cross-references:
PubChem: 47205577
ChEBI: 51458
LIPIDMAPS: LMPR0103700005
PDB-CCD: EL3[PDBj]
NIKKAJI: J2.799.299D
